Urea degradation in Cupriavidus pinatubonensis (strain JMP 134 / LMG 1197) (Cupriavidus necator (strain JMP 134))

Class: Nitrogen metabolism

Sub-pathway: CO(2) and NH(3) from urea (urease route)
Step 1 of 1: Urease subunit gamma, gene ureA (Reut_A0992), UniProt Q473R2, EC 3.5.1.5
  urea + 2 H2O + H(+) = hydrogencarbonate + 2 NH4(+) [RHEA:20557]
  Location: Cytoplasm
  Evidence for the pathway: by sequence model
Step 1 of 1: Urease subunit beta, gene ureB (Reut_A0994), UniProt Q473R0, EC 3.5.1.5
  urea + 2 H2O + H(+) = hydrogencarbonate + 2 NH4(+) [RHEA:20557]
  Location: Cytoplasm
  Evidence for the pathway: by sequence model
Step 1 of 1: Urease subunit alpha, gene ureC (Reut_A0995), UniProt Q473Q9, EC 3.5.1.5
  urea + 2 H2O + H(+) = hydrogencarbonate + 2 NH4(+) [RHEA:20557]
  Cofactors: Ni cation
  Location: Cytoplasm
  Evidence for the pathway: by sequence model
